TIM23 (SGD:S000005300)
Organism: Saccharomyces cerevisiae S288C
Type: Gene Ontology causal activity model

Annotated activities:
- TIM23 acts in protein import into mitochondrial matrix [mutant phenotype: PMID 10830167]
- TIM23 has obsolete mitochondrion targeting sequence binding [mutant phenotype: PMID 8858146]
- TIM23 has transmembrane protein transporter activity [direct assay: PMID 11713477]
Other statements:
- TIM23 (located in mitochondrion) [high throughput direct assay: PMID 11914276]
- TIM23 (part of TIM23 mitochondrial import inner membrane translocase complex) [physical interaction: PMID 7600576]